Escherichia coli K-12 MG1655: enzymatic reactions outside pathways, EC 6.3

Source: EcoCyc

Reactions:
- ATP + pyruvate dehydrogenase E2 subunit + (R)-lipoate => AMP + diphosphate + lipoyl-[pyruvate dehydrogenase E2 sbunit] (EC 6.3.1.20; RXN0-1139)
   enzyme: lipoate-AceF ligase, encoded by lplA (b4386); cofactors: Mg2+; inhibited by 6-seleno-octanoate, 8-thio-octanoate, Cu2+, 8-seleno-octanoate; Km lipoyl-ACP 8.9 µM, (R)-lipoate 1.7 µM, ATP 3 µM; evidence: experimental, PMID 16384580, 8206909, 7639702, 10623527, 12591875
- a [lipoyl-carrier protein]-L-lysine + octanoate + ATP => a [lipoyl-carrier protein] N6-octanoyl-L-lysine + AMP + diphosphate + H+ (EC 6.3.1.20; RXN0-5098)
   enzyme: octanoate-non-lipoylated apo domain ligase, encoded by lplA (b4386); Km octanoate 214.3 µM; evidence: experimental, PMID 14700636, 8206909, 12591875, 19684135
- (R)-lipoate + 2-oxoglutarate dehydrogenase E2 subunit + ATP => lipoyl-[2-oxoglutarate dehydrogenase E2 sbunit] + AMP + diphosphate (EC 6.3.1.20; RXN0-1140)
   enzyme: lipoate-SucB ligase, encoded by lplA (b4386); evidence: experimental, PMID 8206909, 19684135
- a [lipoyl-carrier protein]-L-lysine + (R)-lipoate + ATP => a [lipoyl-carrier protein] N6-lipoyl-L-lysine + AMP + diphosphate + H+ (EC 6.3.1.20; RXN-17127)
   enzyme: lipoyl-adenylate--protein ligase, encoded by lplA (b4386); cofactors: Mg2+; inhibited by lipol-AMP (competitive), 8-seleno-octanoate, 8-thio-octanoate, Cu2+, 6-seleno-octanoate; evidence: experimental, PMID 7639702, 20089862
- glycine cleavage system lipoyl carrier + ATP + (R)-lipoate => AMP + diphosphate + a [glycine-cleavage complex H protein] N6-lipoyl-L-lysine + H+ (EC 6.3.1.20; RXN0-1141)
   enzyme: lipoate-ATP adenylate transferase, encoded by lplA (b4386); evidence: experimental, PMID 16384580, 20089862
- a protein chain elongation factor EF-P-L-lysine + (R)-β-lysine + ATP => [a protein chain elongation factor EF-P]-β-L-lysyllysine34 + AMP + diphosphate + H+ (EC 6.3.2; RXN0-6999)
   enzyme: EF-P-lysine lysyltransferase, encoded by epmA (b4155); activated by Mg2+; Km (R)-β-lysine 213 µM; evidence: experimental, PMID 20729861, 22128152, 21841797. Note: At a low concentration of lysine, the enzyme has a pH optimum between 9 and10; however, at higher lysine concentration, the reaction rate is similar between pH7.5 and 10 [PMID 22128152].
- a cytidine34 in tRNAIle2 + L-lysine + ATP => a lysidine34 in tRNAIle2 + AMP + diphosphate + 2 H+ (EC 6.3.4.19; RXN-1961)
   enzyme: tRNAIle-lysidine synthetase, encoded by tilS (b0188); Km ATP 1.6 µM, a cytidine34 in tRNAIle2 0.73 µM, ATP 220 µM, L-lysine 380 µM; kcat ATP 0.015 /s, L-lysine 0.07 /s; evidence: experimental, PMID 14527414, 19233850. Note: The reaction proceeds via an adenylated tRNA intermediate [PMID 16039592].  Kinetic parameters for mature and tRNA precursor transcripts have been measured [PMID 19847269].
- spermidine + triglycine + ATP => triglycylspermidine + ADP + phosphate + H+ (EC 6.3.1; RXN-24020)
   enzyme: peptide—spermidine ligase, encoded by ygiC (b3038), yjfC (b4186); evidence: experimental, PMID 36745518
- a [protein] C-terminal L-glutamate + L-glutamate + ATP => a [protein] with C-terminal α-L-glutamate-α-L-glutamate + ADP + phosphate + H+ (EC 6.3.2; RXN0-6726)
   enzyme: ribosomal protein S6 modification, encoded by rimK (b0852); evidence: experimental, PMID 21278279
- UDP-N-acetyl-α-D-muramate + L-alanyl-γ-D-glutamyl-meso-2,6-diaminopimeloyl-D-alanine + ATP => UDP-N-acetylmuramoyl-L-alanyl-γ-D-glutamyl-meso-2,6-diaminopimeloyl-D-alanine + ADP + phosphate + H+ (EC 6.3.2.45; RXN0-7022)
   enzyme: UDP-N-acetylmuramate:L-alanyl-γ-D-glutamyl-meso-diaminoheptanedioate-D-alanine ligase, encoded by mpl (b4233); cofactors: Mg2+; Km ATP 190 µM, L-alanyl-γ-D-glutamyl-meso-2,6-diaminopimeloyl-D-alanine 100 µM, UDP-N-acetyl-α-D-muramate 250 µM; kcat L-alanyl-γ-D-glutamyl-meso-2,6-diaminopimeloyl-D-alanine 3.16667 /s; evidence: experimental, PMID 17384195, 16377691
- 6 ATP + 3 L-serine + 3 2,3-dihydroxybenzoate => 3 H+ + 6 diphosphate + 6 AMP + enterobactin (EC 6.3.2.14; ENTMULTI-RXN)
   enzyme: enterobactin synthase, encoded by entE (b0594) + entF (b0586) + entD (b0583) + entB (b0595); evidence: experimental, PMID 9485415, 9214294
